MRPL43: innate immunity interactions
Curated in InnateDB. Organism: Homo sapiens.

CDK2 physically associates with MRPL43 (physical association). coimmunoprecipitation, embryonic stem cell line, PMID 21319273